Circular RNA‐associated ceRNA network involved in HIF‐1 signalling in triple‐negative breast cancer: circ_0047303 as a potential key regulator
Circular RNA‐associated ceRNA network involved in HIF‐1 signalling in triple‐negative breast cancer: circ_0047303 as a potential key regulator. Farzaneh Darbeheshti, et al. J Cell Mol Med. 2021 Dec;25(24):11322-11332. PMC8650046, F3

CircRNA/miRNA/mRNA regulatory network involving in the HIF‐1 signalling pathway in TNBC. Yellow circles, red triangles and green rectangles represent circRNAs, miRNAs and mRNAs, respectively. The node size of circRNAs corresponds to their out‐degree

Possible Homo sapiens genes, matched automatically to the figure's text: IFNGR1, MKNK1, PIK3R3, TLR4, PFKFB4, TFRC, INSR, LDHA, CREBBP, EGLN3, VHL, PFKFB3, MKNK2, HIF1A, HMOX1, PIK3CB, VEGFA, EP300, MAPK1, CDKN1A, RELA, PIK3R1, RPS6KB2, FLT1, AKT1, CDKN1B, CUL2, BCL2, MIR155, EIF4E2, AKT3, NFKB1, IL6, ALDOA, PDK1, NOS3, EGFR, STAT3, HK2, PGK1, TIMP1, ANGPT2, EIF4E, SERPINE1, PRKCA, PLCG1, SLC2A1, IFNGR2
